Organism: Homo sapiens
Category: Drug Action

Compounds and other labels in the diagram:
Naloxone

Pathway: Naloxone Drug Metabolism Action Pathway (PW145270)